MNXR181061: alcohol dehydrogenase [NAD(P)+]

Reaction: NADH + (2E,6E)-farnesal + H(+) = (5S,9S,10S)-drim-7-en-11-ol + NAD(+)
Mass and charge balanced.
Compounds:
- NADH (MNXM10; chebi:57945), C21H27N7O14P2, charge -2, SMILES NC(=O)C1=CN([C@@H]2O[C@H](COP(=O)([O-])OP(=O)([O-])OC[C@H]3O[C@@H](N4C=NC5=C4N=CN=C5N)[C@H](O)[C@@H]3O)[C@@H](O)[C@H]2O)C=CC1
- (2E,6E)-farnesal (MNXM1368735; chebi:15894), C15H24O, charge 0, SMILES CC(C)=CCC/C(C)=C/CC/C(C)=C/C=O
- H(+) (MNXM1; mnx:PROTON), H, charge 1, SMILES [H+]
- (5S,9S,10S)-drim-7-en-11-ol (MNXM5139; chebi:61148), C15H26O, charge 0, SMILES CC1=CC[C@H]2C(C)(C)CCC[C@]2(C)[C@H]1CO
- NAD(+) (MNXM8; chebi:57540), C21H26N7O14P2, charge -1, SMILES NC(=O)C1=CC=C[N+]([C@@H]2O[C@H](COP(=O)([O-])OP(=O)([O-])OC[C@H]3O[C@@H](N4C=NC5=C4N=CN=C5N)[C@H](O)[C@@H]3O)[C@@H](O)[C@H]2O)=C1
EC numbers: 1.1.1.71 (alcohol dehydrogenase [NAD(P)(+)])

The same reaction in each source database:
- ModelSEED rxn35725 (alcohol dehydrogenase [NAD(P)+]; ALCOHOL-DEHYDROGENASE-NADP+-RXN.c.metaexp.2-TRANS6-TRANS-FARNESAL_CPD-12875_NAD_NADH; alcohol dehydrogenase [NAD(P)]; alcohol:NAD(P)+ oxidoreductase; aldehyde reductase (NADPH/NADH); retinal reductase): NAD + Drimenol = NADH + H+ + 2-trans,6-trans-Farnesal
